# HLA-G
Organism: Homo sapiens
Protein name: HLA class I histocompatibility antigen, alpha chain G

Receptors in cell-cell communication lists:
1. LILRB1 (Leukocyte immunoglobulin-like receptor subfamily B member 1): listed by CellChatDB (via LIANA), CellChatDB v2, CellPhoneDB v5, CellTalkDB, Cellinker (via LIANA), ConnectomeDB2025, ICELLNET (via LIANA), ICELLNET v2, LIANA consensus, LRdb, NicheNet v1, NicheNet v2, OmniPath ligrecextra, Ramilowski 2015, connectomeDB2020, iTALK; MHC-I signalling; cell-cell contact; Signaling by HLA; ligand-receptor; HLA recognition; plasma membrane ligand; literature supported; stimulation; PMID 28484462, 24987108, 17056715, 19841038, 15718280, 9933109, 12853576, 12874224, 19583775, 16455647, 16189514, 31273318, 31694909, 24018270
2. LILRB2 (Leukocyte immunoglobulin-like receptor subfamily B member 2): listed by CellChatDB (via LIANA), CellChatDB v2, CellPhoneDB (via LIANA), CellPhoneDB v5, CellTalkDB, Cellinker (via LIANA), ConnectomeDB2025, ICELLNET (via LIANA), ICELLNET v2, LIANA consensus, LRdb, NicheNet v2, OmniPath ligrecextra, Ramilowski 2015, connectomeDB2020, iTALK; MHC-I signalling; cell-cell contact; Signaling by HLA; ligand-receptor; HLA recognition; plasma membrane ligand; literature supported; PMID 28484462, 17056715, 12853576, 15670976, 9531263, 10190906, 15718280, 21559424, 24899623, 16455647, 24018270
3. KIR2DL4 (Killer cell immunoglobulin-like receptor 2DL4): listed by CellTalkDB, Cellinker (via LIANA), ConnectomeDB2025, ICELLNET (via LIANA), ICELLNET v2, LIANA consensus, LRdb, NicheNet v1, NicheNet v2, OmniPath ligrecextra, Ramilowski 2015, connectomeDB2020, iTALK; Checkpoint: KIR; plasma membrane ligand; literature supported; stimulation; PMID 17056715, 11955593, 15580655, 10190900, 16487070, 26973020
4. KLRC1 (NKG2-A/NKG2-B type II integral membrane protein): listed by CellTalkDB, Cellinker (via LIANA), ConnectomeDB2025, LIANA consensus, LRdb, NicheNet v1, NicheNet v2, OmniPath ligrecextra, Ramilowski 2015, connectomeDB2020, iTALK; plasma membrane ligand; literature supported; stimulation; PMID 9295021, 9560253, 18332182, 18448674
5. KLRD1 (Natural killer cells antigen CD94): listed by CellTalkDB, Cellinker (via LIANA), ConnectomeDB2025, LIANA consensus, LRdb, NicheNet v1, NicheNet v2, OmniPath ligrecextra, Ramilowski 2015, connectomeDB2020, iTALK; plasma membrane ligand; literature supported; stimulation; PMID 9405670, 9295021, 18083576, 18332182, 16189514, 18448674
6. CD8A (T-cell surface glycoprotein CD8 alpha chain): listed by CellChatDB (via LIANA), CellChatDB v2, ConnectomeDB2025, LIANA consensus, NicheNet v1, NicheNet v2, OmniPath ligrecextra; MHC-I signalling; cell-cell contact; KEGG: hsa04514; predicted; stimulation; PMID 10809759, 10843658, 12853576, 1908512
7. CD4 (T-cell surface glycoprotein CD4): listed by CellTalkDB, LIANA consensus, LRdb, OmniPath ligrecextra, Ramilowski 2015, iTALK; putative; PMID 32196115
8. CD8B (T-cell surface glycoprotein CD8 beta chain): listed by CellChatDB (via LIANA), CellChatDB v2, LIANA consensus, OmniPath ligrecextra; MHC-I signalling; cell-cell contact; KEGG: hsa04514; stimulation
9. CD8B2 (T-cell surface glycoprotein CD8 beta-2 chain): listed by CellChatDB (via LIANA), CellChatDB v2, LIANA consensus, OmniPath ligrecextra; MHC-I signalling; cell-cell contact; KEGG: hsa04514
10. KIR3DL1 (Killer cell immunoglobulin-like receptor 3DL1): listed by CellTalkDB, LIANA consensus, NicheNet v2; PMID 21746965
11. CD160 (CD160 antigen): listed by ConnectomeDB2025, ICELLNET v2; HLA recognition; PMID 16809620